MNXR103967: RE3564

Reaction: NADH (MNXM10) + H(+) (MNXM1) + 18,20-dioxo-20-CoA-leukotriene B4 (MNXM734410) = 20-CoA-20-oxo-18R-hydroxyleucotriene B4 (MNXM734693) + NAD(+) (MNXM8)
Mass and charge balanced.
Compounds:
- NADH (MNXM10; chebi:57945), C21H27N7O14P2, charge -2, SMILES NC(=O)C1=CN([C@@H]2O[C@H](COP(=O)([O-])OP(=O)([O-])OC[C@H]3O[C@@H](N4C=NC5=C4N=CN=C5N)[C@H](O)[C@@H]3O)[C@@H](O)[C@H]2O)C=CC1
- H(+) (MNXM1; mnx:PROTON), H, charge 1, SMILES [H+]
- 18,20-dioxo-20-CoA-leukotriene B4 (MNXM734410; biggM:CE6183), C41H57N7O22P3S, charge -5, SMILES CC(C)(COP(=O)([O-])OP(=O)([O-])OC[C@H]1O[C@@H](N2C=NC3=C(N)N=CN=C32)[C@@H](O)[C@H]1OP(=O)([O-])[O-])C(O)C(=O)NCCC(=O)NCCSC(=O)CC(=O)CCC=CC[C@H](O)C=C/C=C/C=C\[C@H](O)CCCC(=O)[O-]
- 20-CoA-20-oxo-18R-hydroxyleucotriene B4 (MNXM734693; biggM:CE6187), C41H59N7O22P3S, charge -5, SMILES CC(C)(COP(=O)([O-])OP(=O)([O-])OC[C@H]1O[C@@H](N2C=NC3=C(N)N=CN=C32)[C@@H](O)[C@H]1OP(=O)([O-])[O-])C(O)C(=O)NCCC(=O)NCCSC(=O)C[C@@H](O)CC/C=C\C[C@H](O)/C=C/C=C/C=C\[C@H](O)CCCC(=O)[O-]
- NAD(+) (MNXM8; chebi:57540), C21H26N7O14P2, charge -1, SMILES NC(=O)C1=CC=C[N+]([C@@H]2O[C@H](COP(=O)([O-])OP(=O)([O-])OC[C@H]3O[C@@H](N4C=NC5=C4N=CN=C5N)[C@H](O)[C@@H]3O)[C@@H](O)[C@H]2O)=C1

The same reaction in each source database:
- BiGG RE3564C (RE3564): H+ + Nicotinamide adenine dinucleotide - reduced + 18,20-dioxo-20-CoA-leukotriene B4 = Nicotinamide adenine dinucleotide + 20-CoA-20-oxo-18R-hydroxyleucotriene B4
- BiGG RE3564M (RE3564): H+ + Nicotinamide adenine dinucleotide - reduced + 18,20-dioxo-20-CoA-leukotriene B4 = Nicotinamide adenine dinucleotide + 20-CoA-20-oxo-18R-hydroxyleucotriene B4
- BiGG RE3564X (RE3564): H+ + Nicotinamide adenine dinucleotide - reduced + 18,20-dioxo-20-CoA-leukotriene B4 = Nicotinamide adenine dinucleotide + 20-CoA-20-oxo-18R-hydroxyleucotriene B4
